abamectin
Grapholita molesta, Comparative Toxicogenomics Database, MeSH C048324

Abamectin results in decreased activity of protein:
- GSTD1 (PMID 30387866)
